Reaction: CO2 + 4-guanidinobutanamide + H2O = O2 + L-arginine
Mass and charge balanced.
Compounds:
- CO2 (MNXM13; chebi:16526), CO2, charge 0, SMILES O=C=O
- 4-guanidinobutanamide (MNXM2617; chebi:58365), C5H13N4O, charge 1, SMILES NC(=[NH2+])NCCCC(N)=O
- H2O (WATER; mnx:WATER), H2O, charge 0, SMILES [H]O[H]
- O2 (MNXM735438; chebi:15379), O2, charge 0, SMILES O=O
- L-arginine (MNXM739527; chebi:32682), C6H15N4O2, charge 1, SMILES NC(=[NH2+])NCCC[C@H]([NH3+])C(=O)[O-]

The same reaction in each source database:
- BiGG: CO2 CO2 + H2O H2O + 4 Guanidinobutanamide C5H13N4O = L-Arginine + O2 O2
- KEGG: L-Arginine + Oxygen <=> 4-Guanidinobutanamide + CO2 + H2O
- MetaCyc: L-arginine + dioxygen => 4-guanidinobutanamide + CO2 + H2O
- Rhea: L-arginine + O2 = 4-guanidinobutanamide + CO2 + H2O
- ModelSEED: O2 + L-Arginine = H2O + CO2 + 4-Guanidinobutanamide

Names: ARGININE-2-MONOOXYGENASE-RXN; L-arginine:oxygen 2-oxidoreductase (decarboxylating); L-Arginine:oxygen 2-oxidoreductase (decarboxylating); R00559; arginine 2-monooxygenase; arginine decarboxy-oxidase; arginine decarboxylase; arginine monooxygenase; arginine oxygenase (decarboxylating); reac_188
EC numbers: 1.13.12.1 (arginine 2-monooxygenase)
Source identifiers: BiGG ARGMO, KEGG R00559, MetaCyc ARGININE-2-MONOOXYGENASE-RXN, Rhea 10548, ModelSEED rxn00401, ModelSEED rxn30616
MetaNetX MNXR106583
